EIF2B1 (eukaryotic translation initiation factor 2B, subunit 1 alpha, 26kDa)
Signalling relations curated in SPIKE. Organism: Homo sapiens.

Member of: eIF2B subunits complex (complex)
Interacts with: HNRNPL (Y2H) [PMID 17145710, 17353931]; IMPDH2 (IP) [PMID 16713569]; ARL4D (IP) [PMID 16169070]; PSMA1 (IP) [PMID 16713569]; DCD (Y2H) [PMID 17145710, 17353931]; PDIA4 (Y2H) [PMID 17145710, 17353931]; MRPL4 (IP) [PMID 16169070]; ARHGDIA (Y2H) [PMID 17145710, 17353931]; MCC (Y2H) [PMID 17145710]; ADRB2 (Y2H) [PMID 9235896, 17145710]; EIF2B3 (Y2H) [PMID 17145710, 17353931]; EIF2B5 (IP) [PMID 17353931]